# AT3G16170, malonate--CoA ligase (Arabidopsis thaliana)

Lipid-related gene in the LIPID MAPS Proteome Database (LMP010596). Gene ID 820862. UniProt Q8H151.

Alternate names: malonate--CoA ligase
EC Number: 6.2.1.n3
Biophysicochemical Properties: Kinetic parameters: KM=530 uM for malonate (at pH 7.5) {ECO:0000269 PubMed:21642549}; Vmax=24 umol/min/mg enzyme toward malonate (at pH 7.5) {ECO:0000269 PubMed:21642549}; pH dependence: Optimum pH is 6.5-8.0. {ECO:0000269 PubMed:21642549};
Catalytic Activity: ATP + malonate + CoA = AMP + diphosphate + malonyl-CoA. {ECO:0000269 PubMed:21642549}.
Disruption Phenotype: Strong defects in growth and development and most of the plants die before flowering. Viable plants have a greatly reduced seed set with a low proportion of viable seed and accumulate malonate and succinate. {ECO:0000269 PubMed:21642549}.
Function: Malonate--CoA ligase that catalyzes the formation of malonyl-CoA directly from malonate and CoA. May be required for the detoxification of malonate. {ECO:0000269 PubMed:21642549}.
Induction: By abscisic acid (ABA) and osmotic stress. {ECO:0000269 PubMed:21642549}.
Similarity: Belongs to the ATP-dependent AMP-binding enzyme family. {ECO:0000305}.
Subcellular Location: Cytoplasm {ECO:0000269 PubMed:21642549}. Nucleus {ECO:0000269 PubMed:21642549}.
Tissue Specificity: Expressed in flowers. {ECO:0000269 PubMed:12805634, ECO:0000269 PubMed:21642549}.
GO function: malonyl-CoA synthetase activity (IDA)
GO process: fatty acid metabolic process (IEA); malonate catabolic process (IMP)
GO component: cytosol (IDA); membrane (IDA); nucleus (IDA)
Domains: AMP-binding enzyme C-terminal domain; AMP-binding, conserved site; AMP-dependent synthetase/ligase